IGHM: innate immunity interactions
Curated in InnateDB. Organism: Homo sapiens.

- Complex of 103 interactors (physical association). anti bait coimmunoprecipitation, peripheral blood, PMID 22278372